Proposed phenylpropanoid/flavonoid pathway expression alterations in Salix purpurea leaves exposed to arsenic
Transcriptomic Response of Purple Willow (Salix purpurea) to Arsenic Stress. Aymeric Yanitch, et al. Front Plant Sci. 2017;8:1115. PMC5487440, F3

Proposed phenylpropanoid/flavonoid pathway expression alterations in Salix purpurea leaves exposed to arsenic. (+) up-regulation and (−) down-regulation represented within differentially expressed genes (having a posterior probability of being differentially expressed >0.95). CM, Chorismate mutase; PAL, phenylalanine ammonialyase; C4H, cinnamate 4-hydroxylase; 4CL, 4-coumarate-CoA ligase; CAD, cinnamyl alcohol dehydrogenase; CCR, cinnamoyl CoA reductase; CHS, chalcone synthase; CHI, chalcone isomerise; F3H, flavanone 3-hydroxylase; F3'H, flavonoid 3′-hydroxylase; FS1, flavone synthase; FLS, flavonol synthase; DFR, dihydro-flavonol 4-reductase; LAR, leucoanthocyanidin; ANS, anthocyanidin synthase; ANR, anthocyanidin reductase. Adapted from Winkel-Shirley () and Anderson and Chapple ().
